lolitriol (cpd35888) in ModelSEED biochemistry

formula C37H49NO7, charge 0, mass 619.797; SMILES CC1(C)OC(C)(C)C2C(=O)c3ccc4[nH]c5c(c4c3CC21)C[C@@H]1CC[C@@]2(O)C34OC3C(O)[C@@H](C(C)(C)O)O[C@H]4CC[C@]2(C)[C@@]51C; InChIKey GIHSQRKLXKCZNX-KDOSGZHQSA-N

MetaCyc CPD-17204

Formed in:
- 3 O2 + 3 Reduced flavin + 20,21-diprenylterpendole I <=> 4 H2O + 3 H+ + 3 Flavin + lolitriol (rxn46673)
Consumed in:
- DMAPP + lolitriol <=> PPi + lolitrem E (rxn47823)